Text mining of the figure suggests these Homo sapiens genes: EBP, DHCR7

Caption: Cholesterol synthesis pathway and human malformation syndromes. The sterol ring structure and carbon position numbering are shown at the top of the figure. Human malformation syndromes are in boldface type. Cholesterol is synthesized from squalene in a series of enzymatic reactions denoted by numbers: 1, squalene monooxygenase and squalene cyclase; 2, lanosterol 14-α-demethylase; 3, 3β-hydroxysterol Δ14-reductase; 4, C4 demethylation complex (C4-sterol methyloxidase, C4-sterol decarboxylase [NSDHL], and 3-ketoreductase); 5, 3β-hydroxysterol Δ8,Δ7-isomerase; 6, lathosterol 5-desaturase; 7, 3β-hydroxysterol Δ7-reduct-ase; 8, 3β-hydroxysterol Δ24-reductase.
Paper: Malformation syndromes due to inborn errors of cholesterol synthesis. Forbes D. Porter. J Clin Invest. 2002 Sep 15;110(6):715-724. PMC151134, Figure 1
Pathway figure: Cholesterol synthesis pathway and human malformation syndromes
